Organism: Mus musculus
Source: miRTarBase
Content: experimentally tested microRNA to target interactions; genes are those of the organism named

Repressed targets with strong evidence (2):
- Sirt3 (sirtuin 3): Luciferase reporter assay; PMID 27107702
- Mef2c (myocyte enhancer factor 2C): Luciferase reporter assay (site GUCAGCAGUAUAGGACUGUUGAA); PMID 35880950

Weak evidence from HITS-CLIP, PMID 21258322 (8):
Fbxl16, Senp8, Rin1, Vmp1, Zfp866, Btbd16, Trim67, Cd33

Weak evidence from HITS-CLIP, PMID 23142080 (4):
- Onecut2 (one cut domain, family member 2)
- Brd10 (bromodomain containing 10)
- Hycc2 (hyccin PI4KA lipid kinase complex subunit 2)
- Sstr1 (somatostatin receptor 1)

Weak evidence from HITS-CLIP, PMID 23597149 (2):
Mmachc, Tcf4

Weak evidence from HITS-CLIP, PMID 25083871 (5):
- Hnrnpul2 (heterogeneous nuclear ribonucleoprotein U-like 2)
- Plscr4 (phospholipid scramblase 4)
- Ptpn3 (protein tyrosine phosphatase, non-receptor type 3)
- Rc3h2 (ring finger and CCCH-type zinc finger domains 2)
- Sh3rf1 (SH3 domain containing ring finger 1)

microRNA: mmu-miR-421-3p
